Organism: Physcomitrium patens (Spreading-leaved earth moss) (Physcomitrella patens)

Member: Acyl-lipid (9-3)-desaturase, gene DES6, UniProt Q9ZNW2, EC 1.14.19.47
  (9Z,12Z,15Z)-octadecatrienoyl-containing glycerolipid + 2 Fe(II)-[cytochrome b5] + O2 + 2 H(+) = (6Z,9Z,12Z,15Z)-octadecatetraenoyl-containing glycerolipid + 2 Fe(III)-[cytochrome b5] + 2 H2O [RHEA:46288] PMID:9744093
  a (9Z,12Z)-octadecadienoyl-containing glycerolipid + 2 Fe(II)-[cytochrome b5] + O2 + 2 H(+) = (6Z,9Z,12Z)-octadecatrienoyl-containing glycerolipid + 2 Fe(III)-[cytochrome b5] + 2 H2O [RHEA:46284] PMID:9744093
  Location: Membrane; Multi-pass membrane protein
  Evidence for the pathway: experimental (PMID:9744093)

Pathway: polyunsaturated fatty acid biosynthesis (lipid metabolism) in Physcomitrium patens (Spreading-leaved earth moss) (Physcomitrella patens).
